SynGO synapse annotation of Carmil3
GO-CAM causal activity model. Organism: Mus musculus.
Rationale: Figure 5: CARMIL3 depletion causes alterations in dendritic spine maturation. " However, at DIV16 (Fig. 5e), a time point when the majority of developing excitatory postsynaptic structures are spines, there was a significant shift in the morphology of CARMIL3-depleted (MUT) neurons compared with control (WT) neurons. The density of dendritic spines was decreased and there were more filopodia-like protrusions in CARMIL3-depleted neurons (Fig. 5f, g)." Figure 6: Depletion of CARMIL3 alters excitatory synaptic transmission "There was a 51% reduction in the GluA1-GluA2 surface enrichment within dendritic protrusions from gene-trapped neurons compared with WT neurons (Fig. 6g). This difference was driven by a reduction in surface enrichment specifically in dendritic spines, as filopodia in both groups had similarly low levels of enrichment (Fig. 6h)." authors summarise; "Using new CRISPR-based approaches, we validate that endogenous CARMIL3 is localized to developing synapses where it facilitates the recruitment of capping protein and is required for spine structural maturation and AMPAR recruitment associated with synapse unsilencing.". Experimental description: M&M: "Lox-stop-Lox-Cas9-P2A-GFP (Cas9 KI) mice (Jax# 026175) and C57BL/6J (WT) mice (Jax# 000664) were purchased from Jackson laboratory. CMV-Cre mice were previously published" tag used to image CARMIL3 was against the endogenous protein
Gene products: Carmil3

Annotated activities:
1. activity of Carmil3 [cell-based assay, confocal microscopy, knockout, patch-clamp recording: PMID 30674877]
   part of: regulation of postsynapse assembly (occurs in glutamatergic synapse (part of hippocampal formation)) [PMID 30674877]